(7E,9E,11Z,13E,15S)-(5S,6S)-5,6-epoxyicosa-15-hydroxy-7,9,11,13-tetraenoate (cpd45923) in ModelSEED biochemistry

formula C20H29O4, charge -1, mass 333.447; SMILES CCCCC[C@H](O)/C=C/C=C\C=C\C=C\[C@@H]1O[C@@H]1CCCC(=O)[O-]; InChIKey YNHSGCYEQVDEOY-PNULVCHJSA-M

MetaCyc CPD-22260

Formed in:
- (5S)-hydroperoxy-(15S)-hydroxy-(6E,8Z,11Z,13E)-eicosatetraenoate => H2O + (7E,9E,11Z,13E,15S)-(5S,6S)-5,6-epoxyicosa-15-hydroxy-7,9,11,13-tetraenoate (rxn59691)
Consumed in:
- H2O + (7E,9E,11Z,13E,15S)-(5S,6S)-5,6-epoxyicosa-15-hydroxy-7,9,11,13-tetraenoate <=> LXB4 (rxn59756)
- H2O + (7E,9E,11Z,13E,15S)-(5S,6S)-5,6-epoxyicosa-15-hydroxy-7,9,11,13-tetraenoate <=> LXA4 (rxn60675)